TPP regulon
Ralstonia eutropha JMP134, RegPrecise 3

Biological process: Thiamine biosynthesis
Effector: Thiamine pyrophosphate
Regulator family: RF00059
Regulog: TPP - Ralstonia
Regulator type: RNA regulatory element
Size: 5 genes in 1 operons
Method: comparative genomics reconstruction; positions are relative to the first gene's start codon

Regulated operons:
- thiC-thiO-thiS-thiG-thiE. Element: GGATGAAACAGGGGT... at -202 (score 59.5). Genes: thiC (Reut_A0205): Phosphomethylpyrimidine synthase; thiO (Reut_A0206): Glycine oxidase ThiO (EC 1.4.3.19); thiS (Reut_A0207): Sulfur carrier protein ThiS; thiG (Reut_A0208): Thiazole synthase; thiE (Reut_A0209): Thiamin-phosphate pyrophosphorylase (EC 2.5.1.3).
